Caption: AV-EVLPs suppress pancreatic carcinoma progression through triggering pyroptosis via ROS-GSDMD/E pathways
Paper: Aloe vera-derived extracellular vesicle-like particles suppress pancreatic carcinoma progression through triggering pyroptosis via ROS-GSDMD/E signaling pathway. Jieyu Shen, et al. Chin Med. 2025;20(NA). PMC12219699, F9
Pathway figure: Aloe vera-derived extracellular vesicle-like particles suppress pancreatic carcinoma progression through triggering pyroptosis via ROS-GSDMD/E signaling pathway
